MNXR157862: Gly-Cys ABC transporters

Reaction: Gly-Cys (MNXM1093058) [side 1] + H(+) (MNXM1) [side 1] + ADP (MNXM40333) [side 1] + phosphate (MNXM9) [side 1] = Gly-Cys (MNXM1093058) [side 2] + ATP (MNXM3) [side 1] + H2O (WATER) [side 1]
Mass and charge balanced. Transport between compartments.
Compounds:
- Gly-Cys (MNXM1093058; biggM:gly_cys)
- H(+) (MNXM1; mnx:PROTON), H, charge 1, SMILES [H+]
- ADP (MNXM40333; chebi:456216), C10H12N5O10P2, charge -3, SMILES NC1=NC=NC2=C1N=CN2[C@@H]1O[C@H](COP(=O)([O-])OP(=O)([O-])[O-])[C@@H](O)[C@H]1O
- phosphate (MNXM9; chebi:43474), HO4P, charge -2, SMILES [H]OP(=O)([O-])[O-]
- ATP (MNXM3; chebi:30616), C10H12N5O13P3, charge -4, SMILES NC1=NC=NC2=C1N=CN2[C@@H]1O[C@H](COP(=O)([O-])OP(=O)([O-])OP(=O)([O-])[O-])[C@@H](O)[C@H]1O
- H2O (WATER; mnx:WATER), H2O, charge 0, SMILES [H]O[H]

The same reaction in each source database:
- BiGG GLYCYSabc (Gly-Cys ABC transporters): ADP C10H12N5O10P2 [cytosol] + Phosphate [cytosol] + Gly-Cys [cytosol] = ATP C10H12N5O13P3 [cytosol] + H2O H2O [cytosol] + Gly-Cys [extracellular]
